Text mining of the figure suggests these Homo sapiens genes: IL1R2, MYD88, IRAK1, TRAF6

Caption: IL-1α and IL-1β synthesis and signal transduction pathways.
Paper: Regulatory Effect of Inflammatory Mediators in Intervertebral Disc Degeneration. Zhangfu Li, et al. Mediators Inflamm. 2023;2023(NA). PMC10125773, F3
Pathway figure: IL-1A and IL-1B synthesis and signal transduction pathways
